Relations of Homo sapiens LST1 in Comparative Toxicogenomics Database, through Pathway Commons
This database curates links between chemicals and genes. Its gene-to-gene pairs are inferred by rule, often only because both genes are linked to the same chemical, so the cited papers may not show a direct effect.

LST1 has its expression controlled by NOG [PMID 27188386].
LST1 is affected by 4,4'-sulfonyldiphenol [PMID 31601247]; 5-aza-2'-deoxycytidine [PMID 19194470]; Arsenic [PMID 25304211]; all-trans-retinoic acid [PMID 15498508, 23724009, 33167477]; aristolochic acid A [PMID 33212167]; benzo[a]pyrene [PMID 27901495]; bisphenol A [PMID 31601247]; bortezomib [PMID 20977926]; diuron [PMID 35967413]; dorsomorphin [PMID 27188386]; fulvestrant [PMID 31601247]; gold molecular entity [PMID 34973136]; mercury dichloride [PMID 27188386]; nickel atom [PMID 25583101]; propanal [PMID 26079696]; sodium dichromate [PMID 17685462]; sulforaphane [PMID 26833863]; tamibarotene [PMID 15498508]; testosterone [PMID 33359661]; tetrathiomolybdate(2-) [PMID 37290678]; theophylline [PMID 16083514].